Organism: Bacillus cytotoxicus (strain DSM 22905 / CIP 110041 / 391-98 / NVH 391-98)

Sub-pathway: L-glutamate from L-proline
Step 2 of 2: 1-pyrroline-5-carboxylate dehydrogenase, gene rocA (Bcer98_0289), UniProt A7GKJ4, EC 1.2.1.88
  L-glutamate 5-semialdehyde + NAD(+) + H2O = L-glutamate + NADH + 2 H(+) [RHEA:30235]
  Function: Oxidizes L-glutamate 5-semialdehyde (the open-chain tautomer of 1-pyrroline-5-carboxylate/P5C) to L-glutamate in the second step of proline degradation.
  Evidence for the pathway: by sequence model

Pathway: L-proline degradation into L-glutamate (amino-acid degradation) in Bacillus cytotoxicus (strain DSM 22905 / CIP 110041 / 391-98 / NVH 391-98).
